Kinetic measurements of one enzymatic reaction
Hordeum vulgare: alpha-amylase (EC 3.2.1.1). Source: Barley malt-alpha-amylase. Purification, action pattern, and subsite mapping of isozyme 1 and two members of the isozyme 2 subfamily using p-nitrophenylated maltooligosaccharide substrates (PMID 1390923).
  - forward direction; tissue germ
  values for wildtype AMY1, pH 5.5, 30.0 °C: kcat/Km(p-Nitrophenylmaltotetraoside) 790 mol^-1 s^-1
  values for wildtype AMY2-1, pH 5.5, 30.0 °C: kcat/Km(p-Nitrophenylmaltotetraoside) 2790 mol^-1 s^-1
  values for wildtype AMY2-2, pH 5.5, 30.0 °C: kcat/Km(p-Nitrophenylmaltotetraoside) 4030 mol^-1 s^-1

Reaction: H2O + p-Nitrophenylmaltotetraoside <-> p-Nitrophenol + Maltotetraose (SABIO-RK)
MetaNetX Reaction: MNXR131469